Target: WDR91
Organism: Homo sapiens
Identifier: A4D1P6
Protein name: WD repeat-containing protein 91

Regulation collected from pathway and interaction resources:
- ATM (Serine-protein kinase ATM) acts on WDR91 [SPIKE; PMID 17525332]
- Binding partners, no direction known: ARIH2 [HPRD, SPIKE; PMID 16169070]; SDCBP [HPRD, SPIKE; PMID 16169070]

Intercellular roles and location: intracellular